# STE20-like kinase
KEGG ortholog K08836
Symbol: SLK
EC: 2.7.11.1

Pathways:
- Oocyte meiosis (map04114)

Functional classification:
- KEGG Orthology (KO) > Brite Hierarchies > Protein families: metabolism > Protein kinases
- Enzymes > 2. Transferases > 2.7  Transferring phosphorus-containing groups > 2.7.11  Protein-serine/threonine kinases > 2.7.11.1  non-specific serine/threonine protein kinase
- Protein kinases > Serine/threonine kinases: STE group > STE20 family

Genes in model organisms:
- Homo sapiens (human): SLK
- Mus musculus (house mouse): Slk
- Drosophila melanogaster (fruit fly): Slik
- Caenorhabditis elegans (nematode): gck-4
- Rattus norvegicus (rat): Slk
- Danio rerio (zebrafish): slkb, slka

References:
- Pytowski B et al. Identification and initial characterization of mSLK, a murine member of the STE20 family of kinases. Arch Biochem Biophys 359:310-9 (1998) PMID:9808774
